Pathway figure: Manifold role of ubiquitin in Helicobacter pylori infection and gastric cancer
Paper: Manifold role of ubiquitin in Helicobacter pylori infection and gastric cancer. Olga Sokolova, et al. Cell Mol Life Sci. 2021;78(10):4765-4783. PMC8195768, F2
Text mining of the figure suggests these Homo sapiens genes: CTNNB1, CDC42, MKKS, TIFA

Caption: H. pylori virulence factors have impact on host cell signaling pathways. H. pylori secrete urease, which increases pH in the microenvironment and supports bacterial survival. A set of adhesins allow the bacteria to attach to the host cell surface and to build a T4SS. CagA and, putatively, ADP-heptose are translocated through the T4SS to the cytoplasm and activate SHP2 or ALPK1/TIFA, respectively. ADP-heptose triggers activation of the classical NF-κB pathway. MAP kinases JNK and p38 and the non-classical NF-κB signaling pathway are regulated in a T4SS-dependent but CagA-independent manner (dashed arrows). Bacterial factors responsible for activation of the Akt and MEK/ERK signaling pathways are not known, although an involvement of some adhesins has been discussed. The T4SS and CagA seem to be dispensable for these pathways. H. pylori secrets VacA, which internalizes into host cells, undergoes processing and assembles in stable hexamers that form an ion channel in intracellular membranes. It induces formation of giant vacuoles and, finally, cell death. A serine protease HtrA secreted by H. pylori cleaves E-cadherin and thereby is involved in disruption of adherens junctions and epithelial integrity during infection
